MNXR142971: L-Fucose 1-phosphate exchange

Reaction: beta-L-fucose 1-phosphate [side 1] = beta-L-fucose 1-phosphate [side 2]
Mass and charge balanced. Transport between compartments.

The same reaction in each source database:
- BiGG EX_fuc1p__L_e (L-Fucose 1-phosphate exchange): L-Fucose 1-phosphate [model boundary] = L-Fucose 1-phosphate [extracellular]
- ModelSEED rxn32115 (TR_met533_c_p): L-Fucose 1-phosphate [inside] = L-Fucose 1-phosphate [outside]
- ModelSEED rxn32120 (TR_met533_c_g): L-Fucose 1-phosphate [inside] = L-Fucose 1-phosphate [outside]
- VMH FUC1P_Ltex: L-Fucose 1-phosphate [extracellular] => L-Fucose 1-phosphate [periplasm]
